Type: protein family
Organism: Homo sapiens

Targets:
- [this protein family] stabilizes PCBP2 by phosphorylation at Ser272. PMID 17475908

Regulator: Ggamma
Identifier: SIGNOR-PF3
Members: GNGT2, GNG7, GNG4, GNG10, GNG2, GNG11, GNGT1, GNG3, GNG5, GNG13, GNG12, GNG8